Pathway: ubiquinone biosynthesis
Organism: Meyerozyma guilliermondii (strain ATCC 6260 / CBS 566 / DSM 6381 / JCM 1539 / NBRC 10279 / NRRL Y-324) (Yeast) (Candida guilliermondii)

Class: Cofactor biosynthesis

Member: Ubiquinone biosynthesis protein COQ4, mitochondrial, gene COQ4, UniProt A5DMG2, EC 4.1.1.130
  a 4-hydroxy-3-methoxy-5-(all-trans-polyprenyl)benzoate + H(+) = a 2-methoxy-6-(all-trans-polyprenyl)phenol + CO2 [RHEA:81179]
  Cofactors: Zn(2+)
  Location: Mitochondrion inner membrane; Peripheral membrane protein; Matrix side
  Evidence for the pathway: by sequence model
